Pathway figure: Proposed signaling mechanisms by which KLX produces hypotensive effect
Paper: Kang Le Xin Reduces Blood Pressure Through Inducing Endothelial-Dependent Vasodilation by Activating the AMPK-eNOS Pathway. Yixiu Zhao, et al. Front Pharmacol. 2019;10:1548. PMC6990110, F6

Caption: Schematic diagram of the proposed signaling mechanisms by which KLX produces hypotensive effect.
